Cyp19a1, cytochrome P450, family 19, subfamily a, polypeptide 1 (Rattus norvegicus)

Lipid-related gene in the LIPID MAPS Proteome Database (LMP012476). Gene ID 25147.

Synonyms: Cyp19; Cyp19a; p450arom; Aromatase;
Map Location: 8q23-q24
Summary: catalyzes end-step estrogen formation from androgens and aromatization of testosterone to estradiol [RGD, Feb 2006]
Catalytic Activity: Androst-4-ene-3,17-dione + 3 O(2) + 3 reduced flavoproteins = estrone + formate + 4 H(2)O + 3 oxidized flavoproteins.
Catalytic Activity: Testosterone + 3 O(2) + 3 reduced flavoproteins = 17-beta-estradiol + formate + 4 H(2)O + 3 oxidized flavoproteins.
Cofactor: Name=heme; Xref=ChEBI:CHEBI:30413; Evidence={ECO:0000250};
Function: Catalyzes the formation of aromatic C18 estrogens from C19 androgens.
Similarity: Belongs to the cytochrome P450 family. {ECO:0000305}.
Subcellular Location: Membrane; Peripheral membrane protein.
KEGG pathways: C19/C18-Steroid hormone biosynthesis, pregnenolone => androstenedione => estrone; Metabolic pathways; Ovarian steroidogenesis; Steroid hormone biosynthesis
GO function: aromatase activity (IDA); heme binding (IEA); iron ion binding (IEA); oxidoreductase activity, acting on paired donors, with incorporation or reduction of molecular oxygen, reduced flavin or flavoprotein as one donor, and incorporation of one atom of oxygen (IDA)
GO process: adrenal gland development (IEP); androgen metabolic process (IMP); bile acid metabolic process (IEP); biphenyl metabolic process (IEP); bone development (IEP); C21-steroid hormone metabolic process (IDA); cellular response to fibroblast growth factor stimulus (IEP); cellular response to follicle-stimulating hormone stimulus (IEP); cellular response to glucose stimulus (IEP); cellular response to gonadotropin stimulus (IEP); cellular response to hydrostatic pressure (IEP); dibenzo-p-dioxin metabolic process (IEP); estrogen biosynthetic process (IDA); granulocyte differentiation (IEP); hippocampus development (IEP); hypothalamus development (IEP); luteinization (IEP); male gonad development (IEP); melatonin metabolic process (IEP); negative regulation of bone resorption (IMP); phthalate metabolic process (IEP); progesterone metabolic process (IEP); regulation of synapse structure and activity (IMP); response to cesium ion (IEP); response to drug (IEP); response to estradiol (IEP); response to estrogen (IEP); response to herbicide (IEP); response to ionizing radiation (IEP); response to metal ion (IEP); response to morphine (IEP); response to organic cyclic compound (IEP); response to testosterone (IEP)
GO component: axon terminus (IDA); cytoplasm (IDA); cytosol (IDA); dendritic spine (IDA); endoplasmic reticulum (IDA); membrane (IEA); neuronal cell body (IDA); synapse (IDA); synaptic vesicle (IDA); terminal bouton (IDA)
Domains: Cytochrome P450; Cytochrome P450, E-class, group I; Cytochrome P450, conserved site